Pathway figure: JAK2-STAT5B pathway and osteoblast differentiation
Paper: JAK2-STAT5B pathway and osteoblast differentiation. Pramod Darvin, et al. JAKSTAT. 2013 Oct 1;2(4):e24931. PMC3894232
Candidate Homo sapiens genes, from OCR of the figure and alias matching: IGF1, GHR, JAK2, STAT5B

Caption: Figure 2. GH transmits the signal in two phases. In the first phase (represented as dark arrow), GH binds to the GHR and triggers the JAK2-STAT5B signaling axis. This leads to the transcription of IGF-1 and IGF-1R. These then mediates the second phase (represented by dotted arrows) of signal transduction. Here IGF-1 binds to IGF-1R and triggers the MAPK pathway or PI3K/Akt pathway and induces osteoblast proliferation and differentiation.
